Protein: Met (met proto-oncogene, receptor tyrosine kinase)
Species: Mus musculus
Database: PhosphoSitePlus regulatory sites
Protein type: EC 2.7.10.1; KINASE; Kinase, protein; Membrane protein, integral; Oncoprotein; Protein kinase, TK; Protein kinase, tyrosine (receptor)
UniProt: P16056

Modified sites with a known effect (12):
- N45 N-glycosylation: NMKYQLPnFTAETPI | function: intracellular localization | PMID 33053347
- N106 N-glycosylation: RDCSSKAnSSGGVWK | function: intracellular localization | PMID 33053347
- N201 N-glycosylation: FFVGNTInSSYPPGY | function: intracellular localization | PMID 33053347
- S983 phosphorylation: PHLDRLVsARSVSPT | function: enzymatic activity, inhibited | PMID 19595710
- Y1001 phosphorylation: VSNESVDyRATFPED | function: ubiquitination | process: cell motility, altered | note: inhibits cell motility | PMID 12244174; 7708691
- Y1228 phosphorylation: FGLARDMyDKEYYSV | domain PK_Tyr_Ser-Thr | function: enzymatic activity, induced | PMID 19595710
- Y1232 phosphorylation: RDMYDKEyYSVHNKT | domain PK_Tyr_Ser-Thr | function: ubiquitination; intracellular localization; enzymatic activity, induced | process: carcinogenesis, induced; cell differentiation, induced; cell motility, induced; cell growth, induced; signaling pathway regulation | PMID 12244174; 19595710; 24517345; 34580063; 37175792; 7708691
- Y1233 phosphorylation: DMYDKEYySVHNKTG | domain PK_Tyr_Ser-Thr | function: ubiquitination; intracellular localization; enzymatic activity, induced | process: carcinogenesis, induced; cell differentiation, induced; cell motility, induced; cell growth, induced; signaling pathway regulation | PMID 12244174; 19595710; 24517345; 34580063; 37175792; 7708691
- Y1311 phosphorylation: EYCPDALyEVMLKCW | domain PK_Tyr_Ser-Thr | function: molecular association, regulation | process: cell motility, altered; cytoskeletal reorganization | protein binding: GRB2 (induced); PIK3C2A (induced); GAB1 (induced); SHC1 (induced) | note: activates cell mobility | PMID 10069803; 7708691
- Y1347 phosphorylation: STFIGEHyVHVNATY | function: molecular association, regulation | process: cell differentiation, induced; cell motility, altered; cytoskeletal reorganization | protein binding: GRB2 (induced); PIK3C2A (induced); GAB1 (induced); SHC1 (induced) | note: activates cell mobility | PMID 10069803; 37175792; 7708691
- Y1354 phosphorylation: YVHVNATyVNVKCVA | function: molecular association, regulation | process: cell motility, altered; cytoskeletal reorganization | protein binding: GRB2 (induced); PIK3C2A (induced); GAB1 (induced); SHC1 (induced) | note: activates cell mobility | PMID 10069803; 7708691
- Y1363 phosphorylation: NVKCVAPyPSLLPSQ | function: molecular association, regulation | process: cell motility, altered; cytoskeletal reorganization | protein binding: GRB2 (induced); PIK3C2A (induced); GAB1 (induced); SHC1 (induced) | note: activates cell mobility | PMID 10069803; 7708691
